Target: MDGA1
Organism: Homo sapiens
Identifier: Q8NFP4
Protein name: MAM domain-containing glycosylphosphatidylinositol anchor protein 1

Regulation collected from pathway and interaction resources:
1. NLGN2 (Neuroligin-2) acts on MDGA1 [CellTalkDB, HINT; PMID 28641112, 23248271, 28641111]
2. NLGN3 (Neuroligin-3) acts on MDGA1 [Cellinker; PMID 32589946]
3. NLGN4X (Neuroligin-4, X-linked) acts on MDGA1 [Cellinker; PMID 32589946]
4. AR (Androgen receptor) regulates transcription of MDGA1 [HTRIdb; PMID 20610535]
5. FOXP3 (Forkhead box protein P3) regulates transcription of MDGA1 [HTRIdb; PMID 20554955]

Intercellular roles and location: adhesion, cell adhesion, cell surface, intracellular, plasma membrane, plasma membrane peripheral, transmembrane